Pathway figure: Chemical structure of ginsenoside Rp1 (3-O-Beta-d-glucopyranosyl (1→2)-Beta-d-glucopyranosyl dammarane-3B,12Beta-diol) (C) and its parent compounds ginsenoside Rg3 (A) and dihydroginsenoside-Rg3 (B)
Paper: Ginsenoside-Rp1 inhibits platelet activation and thrombus formation via impaired glycoprotein VI signalling pathway, tyrosine phosphorylation and MAPK activation. M Endale, et al. Br J Pharmacol. 2012 Sep;167(1):109-127. PMC3448917, Figure 1
Text mining of the figure suggests these Homo sapiens genes: RP1

Caption: Chemical structure of ginsenoside Rp1 (3-O-β-d-glucopyranosyl (1→2)-β-d-glucopyranosyl dammarane-3β,12β-diol) (C) and its parent compounds ginsenoside Rg3 (A) and dihydroginsenoside-Rg3 (B).
